# gusacitinib
Type: synthetic organic

Targets:
- Janus kinase 2 [JAK2] (inhibitor, inhibition; pIC50 7.3; human)
- spleen associated tyrosine kinase [SYK] (inhibitor, inhibition; pIC50 8.0; human)